CDC73 (SGD:S000004410)
GO-CAM causal activity model. Organism: Saccharomyces cerevisiae S288C.

Annotated activities:
- CDC73 has RNA polymerase II C-terminal domain phosphoserine binding [direct assay: PMID 22796944]
- CDC73 has RNA polymerase II complex binding; input RPO21 [physical interaction: PMID 11884586]
- CDC73 has chromatin binding [direct assay: PMID 11983171]
- CDC73 acts in positive regulation of transcription elongation by RNA polymerase II [mutant phenotype: PMID 14710186]
- CDC73 acts in transcription elongation by RNA polymerase II [genetic interaction: PMID 11927560]
- CDC73 acts in regulation of transcription-coupled nucleotide-excision repair [genetic interaction: PMID 21737840]
- CDC73 acts in mRNA 3'-end processing [mutant phenotype: PMID 15149594]
- CDC73 acts in positive regulation of transcription elongation by RNA polymerase I [direct assay: PMID 20299458]
- CDC73 acts in transcription elongation by RNA polymerase I [mutant phenotype: PMID 19164765]
- CDC73 acts in negative regulation of DNA recombination [mutant phenotype: PMID 9891041]
Other statements:
- CDC73 (located in euchromatin) [direct assay: PMID 11983171]
- CDC73 (located in nucleus) [direct assay: PMID 15643076]
- CDC73 (part of Cdc73/Paf1 complex) [physical interaction: PMID 9032243]